Noncanonical Wnt signaling pathway (Beta-catenin-independent Wnt signaling pathway)
Emerging Role and Therapeutic Implication of Wnt Signaling Pathways in Autoimmune Diseases. Juan Shi, et al. J Immunol Res. 2016;2016:9392132. PMC4826689, Figure 2

Noncanonical Wnt signaling pathway (β-catenin-independent Wnt signaling pathway). Noncanonical Wnt ligand (such as the Wnt5a, a typical noncanonical Wnt) binds to its receptor (Fzd) and coreceptor (Ror1/2) and triggers the noncanonical signaling cascades, which includes the Wnt/Calcium (Ca2+) and Wnt/planar cell polarity (PCP) pathways. In the Wnt/Ca2+pathway (left panel), Wnt protein binds to Fzd and Ror2 receptor and leads to activate G proteins, resulting in enhancing the intracellular calcium levels, or decreases cGMP; the calcium/calmodulin-dependent protein kinase II (CaMKII) or protein kinase C (PKC) was then activated. In the Wnt/PCP pathway (right panel), Wnt proteins bind to Fzd receptors on the cell surface followed by activating Rho/Rac small GTPase and Jun N-terminal kinase (JNK) to assist with cytoskeletal organization and gene expression.

Possible Homo sapiens genes, matched automatically to the figure's text: APC, NLK, CTNNB1
